Curated chemical-gene interactions, Comparative Toxicogenomics Database
Organism: Bos taurus

The compound binds to protein:
- ALB (PMID 21150826)

Compound: formononetin (MeSH C007768)
